6-nitrobenzo(a)pyrene
Homo sapiens, Comparative Toxicogenomics Database, MeSH C034699

6-nitrobenzo(a)pyrene results in increased expression of mRNA:
- CYP1A1, CYP1A2, CYP1B1 (PMID 12107646)
